TBX2 (T-box transcription factor 2)
Homo sapiens, CollecTRI

Content: signed transcription factor to target gene interactions collected from curated and text-mined resources

Activated targets (3):
- CCND1 (cyclin D1): GOA; PMID 26486273
- SRF (serum response factor): GEREDB, NTNU curated; PMID 15591049
- TGFB2 (transforming growth factor beta 2): GOA; PMID 22186728

Repressed targets (17):
- SHISA3 (shisa family member 3): GOA; PMID 27720610
- OCA2 (OCA2 melanosomal transmembrane protein): GOA; PMID 26971330
- TYRP1 (tyrosinase related protein 1): ExTRI, GOA; PMID 9710594
- COL1A2 (collagen type I alpha 2 chain): ExTRI, GEREDB; PMID 17407139
- CDH1 (cadherin 1): ExTRI, GEREDB; PMID 18829543, 20624445
- GAPDH (glyceraldehyde-3-phosphate dehydrogenase): ExTRI, GEREDB; PMID 9710594
- GJA1 (gap junction protein alpha 1): ExTRI, NTNU curated; PMID 12733958, 14595187, 15042700, 15354864, 18285513
- CEBPD (CCAAT enhancer binding protein delta): GOA; PMID 28910203
- ADAM10 (ADAM metallopeptidase domain 10): GOA; PMID 30599067
- CCN4 (cellular communication network factor 4): GOA; PMID 33795231
- CDKN2A (cyclin dependent kinase inhibitor 2A): DoRothEA-A, ExTRI, GEREDB, GOA, NTNU curated, SIGNOR, TFactS, TRRUST; PMID 11062467, 15300007, 15781639, 16730707, 17630961, 18762810, 19216023, 20348948, 20624445, 25211658
- SHH (sonic hedgehog signaling molecule): ExTRI, GEREDB; PMID 17300775, 17519333
- CDKN1A (cyclin dependent kinase inhibitor 1A): ExTRI, GEREDB, GOA, SIGNOR, TRRUST; PMID 14996726, 15459098, 15781639, 16730707, 17630961, 18025091, 18829543, 20348948, 20624445, 25211658
- MYCN (MYCN proto-oncogene, bHLH transcription factor): ExTRI, NTNU curated; PMID 15843407
- NPPA (natriuretic peptide A): ExTRI, GEREDB, GOA; PMID 12023302, 15459098
- FRZB (frizzled related protein): GOA; PMID 27720610
- IL33 (interleukin 33): GOA; PMID 33795231

Targets with no sign in the literature, counted as activated by default (14):
- SPMAP2 (sperm microtubule associated protein 2): ExTRI; PMID 9710594
- GJA5 (gap junction protein alpha 5): GOA; PMID 15459098
- WNT5B (Wnt family member 5B): ExTRI; PMID 23667590
- MITF (melanocyte inducing transcription factor): ExTRI; PMID 10770922
- TBX20 (T-box transcription factor 20): ExTRI; PMID 15843407
- MAPK14 (mitogen-activated protein kinase 14): ExTRI; PMID 18025091
- NDRG1 (N-myc downstream regulated 1): ExTRI, NTNU curated; PMID 20348948
- GJC1 (gap junction protein gamma 1): ExTRI; PMID 23877224
- BAG6 (BAG cochaperone 6): ExTRI; PMID 9710594
- TBX3 (T-box transcription factor 3): ExTRI; PMID 18534921
- BMP4 (bone morphogenetic protein 4): ExTRI; PMID 17173667, 23720046
- TBX2 (T-box transcription factor 2): ExTRI; PMID 10770922, 15354864, 18534921, 23727221
- FN1 (fibronectin 1): ExTRI; PMID 9710594
- PDP1 (pyruvate dehydrogenase phosphatase catalytic subunit 1): ExTRI; PMID 9710594
